Type: protein
Organism: Homo sapiens

Targets:
- [this protein] up-regulates the activity of ERK1/2 (protein family). PMID 10706854
- [this protein] up-regulates ERK1/2 (protein family) (indirect). PMID 11591790
- [this protein] up-regulates the activity of p38 (protein family). PMID 10706854
- [this protein] up-regulates p38 (protein family) (indirect). PMID 11591790

Regulator: CCR3
Identifier: P51677
Protein name: C-C chemokine receptor type 3